RAB11FIP1 (Homo sapiens): relations recorded in PhosphoSitePlus

RAB11FIP1 has its phosphorylation controlled by MARK2 [PMID 28396819].